RHEA:77143: multiple inositol-polyphosphate phosphatase

Enzyme classification: EC 3.1.3.62, multiple inositol-polyphosphate phosphatase
Equation: 1D-myo-inositol 1,3,4,5,6-pentakisphosphate + H2O = 1D-myo-inositol 1,4,5,6-tetrakisphosphate + phosphate
Left side:
- 1D-myo-inositol 1,3,4,5,6-pentakisphosphate [myo-inositol 1,3,4,5,6-pentakisphosphate(10−)]: CHEBI:57733; formula C6H7O21P5, charge -10; SMILES O=P([O-])([O-])O[C@@H]1[C@@H](OP(=O)([O-])[O-])[C@H](OP(=O)([O-])[O-])[C@H](O)[C@H](OP(=O)([O-])[O-])[C@H]1OP(=O)([O-])[O-]
- H2O [water]: CHEBI:15377; formula H2O, charge 0; SMILES O
Right side:
- 1D-myo-inositol 1,4,5,6-tetrakisphosphate [1D-myo-inositol 1,4,5,6-tetrakisphosphate(8−)]: CHEBI:57627; formula C6H8O18P4, charge -8; SMILES O=P([O-])([O-])O[C@@H]1[C@@H](OP(=O)([O-])[O-])[C@H](OP(=O)([O-])[O-])[C@@H](O)[C@@H](O)[C@H]1OP(=O)([O-])[O-]
- phosphate [hydrogenphosphate]: CHEBI:43474; formula HO4P, charge -2; SMILES O=P([O-])([O-])O
Reaction SMILES (left to right): O=P([O-])([O-])O[C@@H]1[C@@H](OP(=O)([O-])[O-])[C@H](OP(=O)([O-])[O-])[C@H](O)[C@H](OP(=O)([O-])[O-])[C@H]1OP(=O)([O-])[O-].[H]O[H]>>O=P([O-])([O-])O[C@@H]1[C@@H](OP(=O)([O-])[O-])[C@H](OP(=O)([O-])[O-])[C@@H](O)[C@@H](O)[C@H]1OP(=O)([O-])[O-].O=P([O-])([O-])O
Status: approved, chemically balanced.
Gene Ontology function: GO:0030351 inositol-1,3,4,5,6-pentakisphosphate 3-phosphatase activity
Cross-references: Reactome R-HSA-1855163.4; MetaCyc RXN-10945

Enzymes curated in Swiss-Prot (11 proteins, 8 organisms):
- Homo sapiens (Human): PTEN, Phosphatidylinositol 3,4,5-trisphosphate 3-phosphatase and dual-specificity protein phosphatase PTEN (P60484; physiological direction left-to-right; experimental; PMID:11418101); MINPP1, Multiple inositol polyphosphate phosphatase 1 (Q9UNW1; physiological direction left-to-right; experimental; PMID:36589890)
- Rattus norvegicus (Rat): Minpp1, Multiple inositol polyphosphate phosphatase 1 (O35217; physiological direction left-to-right; experimental; PMID:1653239, PMID:9359836); Pten, Phosphatidylinositol 3,4,5-trisphosphate 3-phosphatase and dual-specificity protein phosphatase PTEN (O54857; physiological direction left-to-right; by similarity)
- Canis lupus familiaris (Dog) (Canis familiaris): PTEN, Phosphatidylinositol 3,4,5-trisphosphate 3-phosphatase and dual-specificity protein phosphatase PTEN (P60483; physiological direction left-to-right; by similarity)
- Dictyostelium discoideum (Social amoeba): pteN, Phosphatidylinositol 3,4,5-trisphosphate 3-phosphatase and dual-specificity protein phosphatase PTEN (Q8T9S7; physiological direction left-to-right; by similarity)
- Gallus gallus (Chicken): MINPP1, Multiple inositol polyphosphate phosphatase 1 (F1NPQ2; physiological direction left-to-right; by similarity)
- Mus musculus (Mouse): Pten, Phosphatidylinositol 3,4,5-trisphosphate 3-phosphatase and dual-specificity protein phosphatase PTEN (O08586; physiological direction left-to-right; by similarity); Minpp1, Multiple inositol polyphosphate phosphatase 1 (Q9Z2L6; physiological direction left-to-right; by similarity)
- Pongo abelii (Sumatran orangutan) (Pongo pygmaeus abelii): MINPP1, Multiple inositol polyphosphate phosphatase 1 (Q5R890; physiological direction left-to-right; by similarity)
- Xenopus laevis (African clawed frog): pten, Phosphatidylinositol 3,4,5-trisphosphate 3-phosphatase and dual-specificity protein phosphatase PTEN (Q9PUT6; physiological direction left-to-right; by similarity)

Literature: PMID:36589890, PMID:9359836, PMID:1653239
